Pathway figure: Biosynthetic pathway of melatonin from tryptophan
Paper: Melatonin in Glaucoma: Integrative Mechanisms of Intraocular Pressure Control and Neuroprotection. Xinyu Hou, et al. Biomedicines. 2025 May;13(5). PMC12108883, F2

Caption: Biosynthetic pathway of melatonin from tryptophan. Melatonin synthesis occurs via four enzymatic steps: (1) Tryptophan hydroxylase (TPH) catalyzes hydroxylation of tryptophan to 5-hydroxytryptophan. (2) Aromatic amino acid decarboxylase (AADC) decarboxylates 5-hydroxytryptophan to serotonin (5-hydroxytryptamine). (3) Arylalkylamine N-acetyltransferase (AANAT) acetylates serotonin to N-acetylserotonin. (4) Hydroxyindole-O-methyltransferase (HIOMT) transfers a methyl group to N-acetylserotonin, yielding melatonin N-acetyl-5-methoxytryptamine)
